delta3-Tetrahydrocannabinol
KEGG compound C22743
Also called: 7,8,9,10-Tetrahydro-6,6,9-trimethyl-3-pentyl-6H-dibenzo[b,d]pyran-1-ol; delta6a(10a)-THC

Properties:
- Formula: C21H30O2
- Exact mass: 314.2246
- Mol weight: 314.46

Classification:
- Narcotics and psychotropics in Japan [br08308.html] > Narcotics by Cabinet Order Article 1 (163 substances)

Cross-references:
- PubChem: 497620098
